unm_tz249 (ZFIN:ZDB-GENE-070117-366)
Organism: Danio rerio
Type: Gene Ontology causal activity model

Annotated activities:
- ZDB-GENE-070117-366 acts causally upstream of or within developmental pigmentation [mutant phenotype: PMID 9007256]